FangeElf2006_MinSystem_MesoRD (BioModels MODEL5974712823)

Publication: PMID 16846247

Publication: Noise-induced Min phenotypes in E. coli. | David Fange, Johan Elf | PLoS computational biology , 6/ 2006 , Volume 2 , Issue 6 , pages: e80 , PubMed ID: 16846247

Compartments: cytosole; membrane

Species
- D_ADP [cytosole]: symbol D_ADP1; initial 8.18e-07
- D_ATP [cytosole]: symbol D_ATP1; initial 8.18e-07
- E [cytosole]: symbol E1; initial 4.25e-07
- D [cytosole]: symbol D1; initial 0
- DE [cytosole]: symbol DE1; initial 0
- D_ADP [membrane]: symbol D_ADP2; initial 8.18e-07
- D_ATP [membrane]: symbol D_ATP2; initial 8.18e-07
- E [membrane]: symbol E2; initial 4.25e-07
- D [membrane]: symbol D2; initial 0
- DE [membrane]: symbol DE2; initial 0

Reactions
1. Reaction1: D_ATP [membrane] => D [membrane]
   rate = sigma_d / size_subVolume * D_ATP2
2. Reaction2: D_ATP [membrane] => D [membrane]
   rate = sigma_dD * D2 * D_ATP2
3. Reaction3: D [membrane] + E [membrane] => DE [membrane]
   rate = sigma_E * E2 * D2
4. Reaction4: DE [membrane] => D_ADP [membrane] + E [membrane]
   rate = sigma_de * DE2
5. Reaction5: D_ADP [cytosole] => D_ATP [cytosole]
   rate = sigma_D_ADP_ATP * D_ADP1
6. Reaction5_2: D_ADP [membrane] => D_ATP [membrane]
   rate = sigma_D_ADP_ATP * D_ADP2

Parameters
sigma_d = 0.0125 10^-6 metre second^-1; sigma_dD = 9e+06 mole^-1 litre second^-1; sigma_de = 0.7 second^-1; sigma_E = 5.58e+07 mole^-1 litre second^-1; sigma_D_ADP_ATP = 0.5 second^-1